Bcap31 (MGI:MGI:1350933)
GO-CAM causal activity model. Organism: Mus musculus.

Annotated activities:
- Bcap31 has MHC class I protein binding; input H2-D1 [physical interaction: PMID 15187134]
- Bcap31 acts causally upstream of or within immune response [physical interaction: PMID 8612576]
- Bcap31 acts causally upstream of or within endoplasmic reticulum to Golgi vesicle-mediated transport (primary input H2-D1) [genetic interaction, mutant phenotype: PMID 15187134]
- Bcap31 has protein binding; input Tapbp [physical interaction: PMID 15187134]
- Bcap31 has protein-containing complex binding [direct assay: PMID 15187134]
Other statements:
- Bcap31 (located in Golgi membrane) [direct assay: PMID 11042173]
- Bcap31 (located in plasma membrane) [physical interaction: PMID 8612576]